Resveratrol (part 20 of 38)
Homo sapiens, Comparative Toxicogenomics Database, MeSH D000077185

- [Plant Extracts co-treated with Resveratrol] results in decreased expression of MVB12A mRNA (PMID 23557933)
- [Coumestrol co-treated with Resveratrol] results in decreased expression of MVP mRNA (PMID 19167446)
- [Plant Extracts co-treated with Resveratrol] results in increased expression of MX2 mRNA (PMID 23557933)
- [Plant Extracts co-treated with Resveratrol] results in decreased expression of MXRA8 mRNA (PMID 23557933)
- [Coumestrol co-treated with Resveratrol] results in increased expression of MYBL2 mRNA (PMID 19167446)
- [Plant Extracts co-treated with Resveratrol] results in decreased expression of MYBPH mRNA (PMID 23557933)
- chelerythrine inhibits the reaction [Resveratrol affects the expression of MYC protein] (PMID 31151226)
- diphenyleneiodonium inhibits the reaction [Resveratrol affects the expression of MYC protein] (PMID 31151226)
- N-(2-cyclohexyloxy-4-nitrophenyl)methanesulfonamide inhibits the reaction [Resveratrol results in decreased expression of MYC mRNA] (PMID 29242151)
- pyrrolidine dithiocarbamic acid inhibits the reaction [Resveratrol results in increased expression of MYC mRNA] (PMID 21161674)
- [Resveratrol results in increased activity of SIRT1 protein] which results in decreased expression of MYC protein (PMID 22245592)
- SUMO1 protein affects the reaction [N-(2-cyclohexyloxy-4-nitrophenyl)methanesulfonamide inhibits the reaction [Resveratrol results in decreased expression of MYC mRNA]] (PMID 29242151)
- SUMO1 protein affects the reaction [Resveratrol results in decreased expression of MYC mRNA] (PMID 29242151)
- [Plant Extracts co-treated with Resveratrol] results in decreased expression of MYCNOS mRNA (PMID 23557933)
- [Plant Extracts co-treated with Resveratrol] results in increased expression of MYCNOS mRNA (PMID 23557933)
- Resveratrol inhibits the reaction [Oxygen deficiency results in increased expression of MYD88 mRNA] (PMID 23452621)
- [Plant Extracts co-treated with Resveratrol] results in increased expression of MYEF2 mRNA (PMID 23557933)
- [Plant Extracts co-treated with Resveratrol] results in decreased expression of MYEOV mRNA (PMID 23557933)
- [Coumestrol co-treated with Resveratrol] results in decreased expression of MYH14 mRNA (PMID 19167446)
- [Plant Extracts co-treated with Resveratrol] results in decreased expression of MYH14 mRNA (PMID 23557933)
- [Plant Extracts co-treated with Resveratrol] results in decreased expression of MYL11 mRNA (PMID 23557933)
- [Plant Extracts co-treated with Resveratrol] results in decreased expression of MYL12B mRNA (PMID 23557933)
- [Plant Extracts co-treated with Resveratrol] results in decreased expression of MYLK2 mRNA (PMID 23557933)
- [Plant Extracts co-treated with Resveratrol] results in increased expression of MYNN mRNA (PMID 23557933)
- [Coumestrol co-treated with Resveratrol] results in decreased expression of MYO1B mRNA (PMID 19167446)
- [Coumestrol co-treated with Resveratrol] results in decreased expression of MYO5A mRNA (PMID 19167446)
- [Plant Extracts co-treated with Resveratrol] results in increased expression of MYO5A mRNA (PMID 23557933)
- [Plant Extracts co-treated with Resveratrol] results in decreased expression of MYOD1 mRNA (PMID 23557933)
- [Plant Extracts co-treated with Resveratrol] results in decreased expression of MYOZ1 mRNA (PMID 23557933)
- [Plant Extracts co-treated with Resveratrol] results in decreased expression of MYOZ3 mRNA (PMID 23557933)
- [Plant Extracts co-treated with Resveratrol] results in decreased expression of MYPOP mRNA (PMID 23557933)
- [Plant Extracts co-treated with Resveratrol] results in increased expression of N4BP2 mRNA (PMID 23557933)
- [Plant Extracts co-treated with Resveratrol] results in increased expression of NAA15 mRNA (PMID 23557933)
- [Plant Extracts co-treated with Resveratrol] results in increased expression of NAA16 mRNA (PMID 23557933)
- [Plant Extracts co-treated with Resveratrol] results in increased expression of NAA30 mRNA (PMID 23557933)
- [Plant Extracts co-treated with Resveratrol] results in increased expression of NAA35 mRNA (PMID 23557933)
- [Plant Extracts co-treated with Resveratrol] results in increased expression of NAA40 mRNA (PMID 23557933)
- [Plant Extracts co-treated with Resveratrol] results in decreased expression of NAALADL2 mRNA (PMID 23557933)
- [Coumestrol co-treated with Resveratrol] results in increased expression of NAB1 mRNA (PMID 19167446)
- [Plant Extracts co-treated with Resveratrol] results in decreased expression of NACC1 mRNA (PMID 23557933)
- [Coumestrol co-treated with Resveratrol] results in increased expression of NADK2 mRNA (PMID 19167446)
- [Plant Extracts co-treated with Resveratrol] results in increased expression of NADK2 mRNA (PMID 23557933)
- [Plant Extracts co-treated with Resveratrol] results in increased expression of NAE1 mRNA (PMID 23557933)
- [Plant Extracts co-treated with Resveratrol] results in increased expression of NAGK mRNA (PMID 23557933)
- [Resveratrol co-treated with Oxygen deficiency] results in decreased expression of NAIP protein (PMID 23452621)
- 6-chloro-2,3,4,9-tetrahydro-1H-carbazole-1-carboxamide inhibits the reaction [Resveratrol results in increased activity of NAMPT protein] (PMID 24603648)
- PARP1 protein affects the reaction [Resveratrol results in increased expression of NAMPT protein] (PMID 25533949)
- Resveratrol results in decreased activity of and results in increased secretion of NAMPT protein (PMID 24603648)
- Resveratrol results in increased acetylation of and results in increased expression of NAMPT protein (PMID 25533949)
- SIRT1 protein inhibits the reaction [Resveratrol results in increased secretion of NAMPT protein] (PMID 24603648)
- STF-118804 inhibits the reaction [Resveratrol results in increased expression of NAMPT protein] (PMID 25533949)
- benzyloxycarbonylleucyl-leucyl-leucine aldehyde inhibits the reaction [Resveratrol results in decreased expression of NANOG protein] (PMID 23651583)
- NANOG protein results in decreased susceptibility to Resveratrol (PMID 21304978)
- TP53 mutant form inhibits the reaction [Resveratrol results in decreased expression of NANOG protein] (PMID 23651583)
- [Coumestrol co-treated with Resveratrol] results in decreased expression of NANOS1 mRNA (PMID 19167446)
- [Plant Extracts co-treated with Resveratrol] results in decreased expression of NANOS2 mRNA (PMID 23557933)
- [Plant Extracts co-treated with Resveratrol] results in increased expression of NANS mRNA (PMID 23557933)
- [Plant Extracts co-treated with Resveratrol] results in increased expression of NAP1L4 mRNA (PMID 23557933)
- [Plant Extracts co-treated with Resveratrol] results in increased expression of NAPG mRNA (PMID 23557933)
- [Plant Extracts co-treated with Resveratrol] results in increased expression of NARF mRNA (PMID 23557933)
- [Plant Extracts co-treated with Resveratrol] results in increased expression of NARS2 mRNA (PMID 23557933)
- [Coumestrol co-treated with Resveratrol] results in increased expression of NASP mRNA (PMID 19167446)
- [Plant Extracts co-treated with Resveratrol] results in decreased expression of NAT16 mRNA (PMID 23557933)
- [Plant Extracts co-treated with Resveratrol] results in increased expression of NAT9 mRNA (PMID 23557933)
- [Plant Extracts co-treated with Resveratrol] results in increased expression of NAXD mRNA (PMID 23557933)
- [Coumestrol co-treated with Resveratrol] results in decreased expression of NBEA mRNA (PMID 19167446)
- [Plant Extracts co-treated with Resveratrol] results in increased expression of NBEAL1 mRNA (PMID 23557933)
- [Plant Extracts co-treated with Resveratrol] results in increased expression of NBN mRNA (PMID 23557933)
- [Plant Extracts co-treated with Resveratrol] results in increased expression of NBPF15 mRNA (PMID 23557933)
- [Plant Extracts co-treated with Resveratrol] results in increased expression of NBR1 mRNA (PMID 23557933)
- [Plant Extracts co-treated with Resveratrol] results in increased expression of NCAPD2 mRNA (PMID 23557933)
- [Coumestrol co-treated with Resveratrol] results in increased expression of NCAPG mRNA (PMID 19167446)
- [Coumestrol co-treated with Resveratrol] results in increased expression of NCAPG2 mRNA (PMID 19167446)
- [Coumestrol co-treated with Resveratrol] results in increased expression of NCAPH mRNA (PMID 19167446)
- [Plant Extracts co-treated with Resveratrol] results in increased expression of NCBP1 mRNA (PMID 23557933)
- [Plant Extracts co-treated with Resveratrol] results in increased expression of NCBP2 mRNA (PMID 23557933)
- [Plant Extracts co-treated with Resveratrol] results in decreased expression of NCCRP1 mRNA (PMID 23557933)
- [Resveratrol co-treated with Plant Extracts] inhibits the reaction [[Dietary Fats co-treated with Dietary Carbohydrates] results in increased expression of NCF1 protein] (PMID 21289251)
- [Resveratrol co-treated with Polyphenols] inhibits the reaction [[Dietary Fats co-treated with Dietary Carbohydrates] results in increased expression of NCF1 protein] (PMID 21289251)
- Resveratrol inhibits the reaction [Oxalic Acid results in increased expression of NCF1 mRNA] (PMID 24145091)
- [Plant Extracts co-treated with Resveratrol] results in decreased expression of NCKAP5L mRNA (PMID 23557933)
- [Plant Extracts co-treated with Resveratrol] results in increased expression of NCL mRNA (PMID 23557933)
- [Plant Extracts co-treated with Resveratrol] results in decreased expression of NCMAP mRNA (PMID 23557933)
- [Coumestrol co-treated with Resveratrol] results in decreased expression of NCOA1 mRNA (PMID 19167446)
- [Coumestrol co-treated with Resveratrol] results in decreased expression of NCOA7 mRNA (PMID 19167446)
- [Plant Extracts co-treated with Resveratrol] results in decreased expression of NCR2 mRNA (PMID 23557933)
- [Coumestrol co-treated with Resveratrol] results in increased expression of NDC1 mRNA (PMID 19167446)
- [Coumestrol co-treated with Resveratrol] results in increased expression of NDC80 mRNA (PMID 19167446)
- [Coumestrol co-treated with Resveratrol] results in increased expression of NDE1 mRNA (PMID 19167446)
- [Plant Extracts co-treated with Resveratrol] results in increased expression of NDE1 mRNA (PMID 23557933)
- NDUFA13 protein affects the reaction [Resveratrol results in decreased phosphorylation of STAT3 protein] (PMID 25351437)
- [Plant Extracts co-treated with Resveratrol] results in increased expression of NDUFAF7 mRNA (PMID 23557933)
- [Plant Extracts co-treated with Resveratrol] results in increased expression of NDUFB1 mRNA (PMID 23557933)
- [Plant Extracts co-treated with Resveratrol] results in decreased expression of NDUFB7 mRNA (PMID 23557933)
- 1H-(1,2,4)oxadiazolo(4,3-a)quinoxalin-1-one inhibits the reaction [Resveratrol results in increased expression of NDUFB8 protein] (PMID 24041027)
- lipopolysaccharide, E coli O55-B5 promotes the reaction [Resveratrol results in increased expression of NDUFB8 protein] (PMID 24041027)
- Resveratrol promotes the reaction [lipopolysaccharide, E coli O55-B5 results in increased expression of NDUFB8 protein] (PMID 24041027)
- tin protoporphyrin IX inhibits the reaction [lipopolysaccharide, E coli O55-B5 promotes the reaction [Resveratrol results in increased expression of NDUFB8 protein]] (PMID 24041027)
- tin protoporphyrin IX inhibits the reaction [Resveratrol promotes the reaction [lipopolysaccharide, E coli O55-B5 results in increased expression of NDUFB8 protein]] (PMID 24041027)
- tin protoporphyrin IX inhibits the reaction [Resveratrol results in increased expression of NDUFB8 protein] (PMID 24041027)
- [Plant Extracts co-treated with Resveratrol] results in increased expression of NDUFS1 mRNA (PMID 23557933)
- [Plant Extracts co-treated with Resveratrol] results in increased expression of NDUFS2 mRNA (PMID 23557933)
- [Plant Extracts co-treated with Resveratrol] results in increased expression of NDUFS3 mRNA (PMID 23557933)
- [Coumestrol co-treated with Resveratrol] results in decreased expression of NEBL mRNA (PMID 19167446)
- [Coumestrol co-treated with Resveratrol] results in decreased expression of NECTIN2 mRNA (PMID 19167446)
- [Plant Extracts co-treated with Resveratrol] results in increased expression of NEDD1 mRNA (PMID 23557933)
- [Coumestrol co-treated with Resveratrol] results in decreased expression of NEDD9 mRNA (PMID 19167446)
- [Coumestrol co-treated with Resveratrol] results in increased expression of NEIL3 mRNA (PMID 19167446)
- [Plant Extracts co-treated with Resveratrol] results in increased expression of NEK1 mRNA (PMID 23557933)
- [Coumestrol co-treated with Resveratrol] results in increased expression of NEK2 mRNA (PMID 19167446)
- [Plant Extracts co-treated with Resveratrol] results in increased expression of NEK4 mRNA (PMID 23557933)
- [Plant Extracts co-treated with Resveratrol] results in increased expression of NEK9 mRNA (PMID 23557933)
- [Plant Extracts co-treated with Resveratrol] results in decreased expression of NELFA mRNA (PMID 23557933)
- [Plant Extracts co-treated with Resveratrol] results in increased expression of NELFCD mRNA (PMID 23557933)
- [Coumestrol co-treated with Resveratrol] results in decreased expression of NELL2 mRNA (PMID 19167446)
- [Plant Extracts co-treated with Resveratrol] results in increased expression of NEMF mRNA (PMID 23557933)
- [Coumestrol co-treated with Resveratrol] results in increased expression of NEMP1 mRNA (PMID 19167446)
- [Lipopolysaccharides co-treated with Resveratrol] results in increased expression of NEO1 mRNA (PMID 26667767)
- [Plant Extracts co-treated with Resveratrol] results in decreased expression of NEU4 mRNA (PMID 23557933)
- [Plant Extracts co-treated with Resveratrol] results in decreased expression of NEUROD2 mRNA (PMID 23557933)
- [Plant Extracts co-treated with Resveratrol] results in decreased expression of NEUROG1 mRNA (PMID 23557933)
- [Plant Extracts co-treated with Resveratrol] results in decreased expression of NEUROG3 mRNA (PMID 23557933)
- [Plant Extracts co-treated with Resveratrol] results in decreased expression of NFATC1 mRNA (PMID 23557933)
- [Plant Extracts co-treated with Resveratrol] results in decreased expression of NFATC4 mRNA (PMID 23557933)
- Arsenic Trioxide promotes the reaction [Resveratrol results in increased expression of NFE2L2 protein] (PMID 26772155)
- Ascorbic Acid inhibits the reaction [Resveratrol results in increased activity of NFE2L2 promoter] (PMID 21199573)
- [Doxorubicin co-treated with Resveratrol] results in decreased expression of NFE2L2 protein (PMID 26969377)
- [Lipopolysaccharides co-treated with Resveratrol] results in decreased expression of NFE2L2 mRNA (PMID 26667767)
- [Lipopolysaccharides co-treated with Resveratrol] results in increased expression of NFE2L2 protein (PMID 26497626)
- NFE2L2 protein affects the reaction [Resveratrol inhibits the reaction [Pyruvaldehyde affects the localization of SLC2A2 protein]] (PMID 22917016)
- NFE2L2 protein affects the reaction [Resveratrol inhibits the reaction [Pyruvaldehyde results in decreased uptake of 2-(N-(7-nitrobenz-2-oxa-1,3-diazol-4-yl)amino)-2-deoxyglucose]] (PMID 22917016)
- NFE2L2 protein affects the reaction [Resveratrol inhibits the reaction [Pyruvaldehyde results in increased expression of PTPN1 protein]] (PMID 22917016)
- NFE2L2 protein affects the reaction [Resveratrol results in increased expression of NQO1 mRNA] (PMID 20418481)
- NFE2L2 protein affects the susceptibility to Resveratrol (PMID 20418481)
- Paraquat promotes the reaction [Resveratrol results in increased expression of and results in increased activity of NFE2L2 protein] (PMID 22493042)
- PIK 75 inhibits the reaction [[Lipopolysaccharides co-treated with Resveratrol] results in increased expression of NFE2L2 protein] (PMID 26497626)
- [Resveratrol co-treated with Arsenic Trioxide] results in increased expression of NFE2L2 protein (PMID 29876539)
- [Resveratrol co-treated with phenethyl isothiocyanate] results in increased expression of NFE2L2 mRNA (PMID 32070777)
- [Resveratrol co-treated with Plant Extracts] inhibits the reaction [[Dietary Fats co-treated with Dietary Carbohydrates] results in decreased activity of NFE2L2 protein] (PMID 21289251)
- [Resveratrol co-treated with Polyphenols] inhibits the reaction [[Dietary Fats co-treated with Dietary Carbohydrates] results in decreased activity of NFE2L2 protein] (PMID 21289251)
- Resveratrol inhibits the reaction [deoxynivalenol results in decreased expression of NFE2L2 protein] (PMID 37419272)
- Resveratrol inhibits the reaction [Estradiol results in decreased expression of NFE2L2 mRNA] (PMID 25130429)
- Resveratrol inhibits the reaction [Estradiol results in decreased expression of NFE2L2 protein] (PMID 25130429)
- Resveratrol inhibits the reaction [Estradiol results in increased methylation of NFE2L2 promoter] (PMID 24894866)
- Resveratrol inhibits the reaction [Pyruvaldehyde results in decreased phosphorylation of NFE2L2 protein] (PMID 22917016)
- Resveratrol promotes the reaction [Arsenic Trioxide results in increased expression of NFE2L2 protein] (PMID 26772155)
- [Resveratrol results in increased activity of NFE2L2 protein] which results in decreased susceptibility to Paraquat (PMID 22493042)
- [Resveratrol results in increased activity of NFE2L2 protein] which results in decreased susceptibility to Pyruvaldehyde (PMID 23954466)
- [Resveratrol results in increased activity of NFE2L2 protein] which results in increased expression of NQO1 mRNA (PMID 20418481)
- Resveratrol results in increased expression of and results in increased activity of NFE2L2 protein (PMID 22192953, 22493042)
- [Resveratrol results in increased expression of and results in increased activity of NFE2L2 protein] which results in decreased susceptibility to Benzo(a)pyrene (PMID 22192953)
- Resveratrol results in increased phosphorylation of and affects the localization of NFE2L2 protein (PMID 16948474)
- [xanthohumol co-treated with Resveratrol] results in increased expression of NFE2L2 mRNA (PMID 32070777)
- [xanthohumol co-treated with Resveratrol] results in increased expression of NFE2L2 protein (PMID 32070777)
- [Plant Extracts co-treated with Resveratrol] results in increased expression of NFE2L3 mRNA (PMID 23557933)
- [Plant Extracts co-treated with Resveratrol] results in decreased expression of NFE4 mRNA (PMID 23557933)
- 3-(4-methylphenylsulfonyl)-2-propenenitrile promotes the reaction [Resveratrol results in decreased activity of NFKB1 protein] (PMID 18222423)
- [Doxorubicin co-treated with Resveratrol] results in decreased expression of NFKB1 mRNA (PMID 26969377)
- [Plant Extracts co-treated with Resveratrol] results in increased expression of NFKB1 mRNA (PMID 23557933)
- [Resveratrol co-treated with Bortezomib] results in decreased activity of [RELA protein binds to NFKB1 protein] (PMID 17164350)
- [Resveratrol co-treated with Thalidomide] results in decreased activity of [RELA protein binds to NFKB1 protein] (PMID 17164350)
- [Resveratrol co-treated with TNF protein] results in increased phosphorylation of NFKB1 protein (PMID 12716675)
- Resveratrol inhibits the reaction [7-ketocholesterol results in increased expression of NFKB1 protein] (PMID 24895526)
- Resveratrol inhibits the reaction [Fluorouracil results in increased phosphorylation of NFKB1 protein] (PMID 26310874)
- Resveratrol inhibits the reaction [Oxygen deficiency affects the localization of NFKB1 protein] (PMID 23452621)
- Resveratrol inhibits the reaction [TNF protein results in increased activity of NFKB1 protein] (PMID 15489888, 16614140)
- Resveratrol inhibits the reaction [TNF protein results in increased activity of [NFKB1 protein binds to RELA protein]] (PMID 15489888)
- Resveratrol inhibits the reaction [TNF protein results in increased activity of [RELA protein binds to NFKB1 protein]] (PMID 10843709, 12208745)
- Resveratrol inhibits the reaction [TNFSF10 protein results in increased activity of [NFKB1 protein binds to NFKB1 protein]] (PMID 18222423)
- Resveratrol inhibits the reaction [TNFSF10 protein results in increased activity of [NFKB1 protein binds to RELA protein]] (PMID 18222423)
- Resveratrol promotes the reaction [Lipopolysaccharides results in increased phosphorylation of NFKB1 protein] (PMID 24035785)
- Resveratrol results in decreased activity of [RELA protein binds to NFKB1 protein] (PMID 17164350)
- [xanthohumol co-treated with Resveratrol] results in decreased expression of NFKB1 mRNA (PMID 32070777)
- [Resveratrol co-treated with beta-1,3-glucan] results in increased expression of NFKB2 mRNA (PMID 17690738)
- [Plant Extracts co-treated with Resveratrol] results in decreased expression of NFKBIA mRNA (PMID 23557933)
- Resveratrol analog inhibits the reaction [Lipopolysaccharides results in increased phosphorylation of NFKBIA protein] (PMID 26335192)
- Resveratrol inhibits the reaction [[Adenosine Triphosphate co-treated with Lipopolysaccharides] affects the localization of NFKBIA protein] (PMID 24149798)
- Resveratrol inhibits the reaction [Fluorouracil results in increased phosphorylation of NFKBIA protein] (PMID 26310874)
- Resveratrol inhibits the reaction [Lipopolysaccharides results in decreased expression of NFKBIA protein] (PMID 26335192)
- Resveratrol inhibits the reaction [Lipopolysaccharides results in increased degradation of NFKBIA protein] (PMID 19938227)
- Resveratrol inhibits the reaction [Lipopolysaccharides results in increased expression of NFKBIA mRNA] (PMID 24707119)
- Resveratrol inhibits the reaction [Oxygen deficiency results in increased expression of NFKBIA mRNA] (PMID 23452621)
- Resveratrol inhibits the reaction [Oxygen deficiency results in increased phosphorylation of NFKBIA protein] (PMID 23452621)
- Resveratrol inhibits the reaction [[Tetradecanoylphorbol Acetate co-treated with Calcimycin] results in increased degradation of NFKBIA protein] (PMID 19416633)
- Resveratrol inhibits the reaction [TNF protein results in increased degradation of NFKBIA protein] (PMID 15489888)
- Resveratrol promotes the reaction [TNF protein results in decreased expression of NFKBIA protein] (PMID 22748497)
- Resveratrol results in decreased degradation of and results in decreased phosphorylation of NFKBIA protein (PMID 26310874)
- Resveratrol results in increased phosphorylation of and results in increased degradation of NFKBIA protein (PMID 15588712)
- Resveratrol inhibits the reaction [TNF protein results in increased phosphorylation of NFKBIB protein] (PMID 17055343)
- [Lipopolysaccharides co-treated with Resveratrol] results in increased expression of NFS1 mRNA (PMID 26667767)
- [Plant Extracts co-treated with Resveratrol] results in increased expression of NFU1 mRNA (PMID 23557933)
- [Plant Extracts co-treated with Resveratrol] results in increased expression of NFXL1 mRNA (PMID 23557933)
- [Plant Extracts co-treated with Resveratrol] results in decreased expression of NFYC mRNA (PMID 23557933)
- [Plant Extracts co-treated with Resveratrol] results in increased expression of NGLY1 mRNA (PMID 23557933)
- [Plant Extracts co-treated with Resveratrol] results in increased expression of NGRN mRNA (PMID 23557933)
- [Plant Extracts co-treated with Resveratrol] results in decreased expression of NHERF4 mRNA (PMID 23557933)
- [Plant Extracts co-treated with Resveratrol] results in increased expression of NHLRC3 mRNA (PMID 23557933)
- [Plant Extracts co-treated with Resveratrol] results in increased expression of NHP2 mRNA (PMID 23557933)
- [Plant Extracts co-treated with Resveratrol] results in decreased expression of NHSL3 mRNA (PMID 23557933)
- [Plant Extracts co-treated with Resveratrol] results in increased expression of NIF3L1 mRNA (PMID 23557933)
- [Plant Extracts co-treated with Resveratrol] results in increased expression of NIFK mRNA (PMID 23557933)
- [Plant Extracts co-treated with Resveratrol] results in increased expression of NIN mRNA (PMID 23557933)
- [Plant Extracts co-treated with Resveratrol] results in decreased expression of NINJ2 mRNA (PMID 23557933)
- [Plant Extracts co-treated with Resveratrol] results in increased expression of NIP7 mRNA (PMID 23557933)
- [Plant Extracts co-treated with Resveratrol] results in increased expression of NIPA2 mRNA (PMID 23557933)
- [Plant Extracts co-treated with Resveratrol] results in increased expression of NIPAL3 mRNA (PMID 23557933)
- [Plant Extracts co-treated with Resveratrol] results in decreased expression of NIPSNAP1 mRNA (PMID 23557933)
- [Coumestrol co-treated with Resveratrol] results in increased expression of NKAIN1 mRNA (PMID 19167446)
- [Plant Extracts co-treated with Resveratrol] results in decreased expression of NKAIN1 mRNA (PMID 23557933)
- [Plant Extracts co-treated with Resveratrol] results in increased expression of NKAPD1 mRNA (PMID 23557933)
- [Plant Extracts co-treated with Resveratrol] results in decreased expression of NKD1 mRNA (PMID 23557933)
- [Plant Extracts co-treated with Resveratrol] results in increased expression of NKTR mRNA (PMID 23557933)
- NOTCH1 mutant form inhibits the reaction [Resveratrol results in increased expression of NKX2-1 mRNA] (PMID 23594881)
- [Plant Extracts co-treated with Resveratrol] results in decreased expression of NKX2-1 mRNA (PMID 23557933)
- [Plant Extracts co-treated with Resveratrol] results in decreased expression of NKX2-5 mRNA (PMID 23557933)
- [Plant Extracts co-treated with Resveratrol] results in decreased expression of NKX6-1 mRNA (PMID 23557933)
- [Plant Extracts co-treated with Resveratrol] results in increased expression of NLN mRNA (PMID 23557933)
- [Lipopolysaccharides co-treated with Adenosine Triphosphate co-treated with Resveratrol] results in increased expression of NLRP1 mRNA (PMID 24149798)
- Resveratrol inhibits the reaction [Oxygen deficiency results in increased expression of NLRP12 mRNA] (PMID 23452621)
- [Plant Extracts co-treated with Resveratrol] results in decreased expression of NLRP13 mRNA (PMID 23557933)
- [Lipopolysaccharides co-treated with Adenosine Triphosphate co-treated with Resveratrol] results in increased expression of NLRP3 mRNA (PMID 24149798)
- Resveratrol inhibits the reaction [[nickel chloride results in increased abundance of Nickel] which results in increased expression of NLRP3 protein] (PMID 31943712)
- [Plant Extracts co-treated with Resveratrol] results in decreased expression of NLRP7 mRNA (PMID 23557933)
- [Plant Extracts co-treated with Resveratrol] results in decreased expression of NMBR mRNA (PMID 23557933)
- [Plant Extracts co-treated with Resveratrol] results in increased expression of NMD3 mRNA (PMID 23557933)
- [Plant Extracts co-treated with Resveratrol] results in decreased expression of NME4 mRNA (PMID 23557933)
- [Plant Extracts co-treated with Resveratrol] results in increased expression of NME6 mRNA (PMID 23557933)
- [Plant Extracts co-treated with Resveratrol] results in increased expression of NMI mRNA (PMID 23557933)
- [Plant Extracts co-treated with Resveratrol] results in decreased expression of NNAT mRNA (PMID 23557933)
- [Plant Extracts co-treated with Resveratrol] results in increased expression of NOC3L mRNA (PMID 23557933)
- Resveratrol inhibits the reaction [Oxygen deficiency results in increased expression of NOD1 mRNA] (PMID 23452621)
- [Plant Extracts co-treated with Resveratrol] results in decreased expression of NODAL mRNA (PMID 23557933)
- [Plant Extracts co-treated with Resveratrol] results in increased expression of NOL10 mRNA (PMID 23557933)
- [Plant Extracts co-treated with Resveratrol] results in increased expression of NOLC1 mRNA (PMID 23557933)
- [Plant Extracts co-treated with Resveratrol] results in increased expression of NOM1 mRNA (PMID 23557933)
- [Plant Extracts co-treated with Resveratrol] results in increased expression of NOP14 mRNA (PMID 23557933)
- [Plant Extracts co-treated with Resveratrol] results in increased expression of NOP2 mRNA (PMID 23557933)
- [Plant Extracts co-treated with Resveratrol] results in increased expression of NOP53 mRNA (PMID 23557933)
- [Plant Extracts co-treated with Resveratrol] results in increased expression of NOP56 mRNA (PMID 23557933)
- [Plant Extracts co-treated with Resveratrol] results in increased expression of NOP58 mRNA (PMID 23557933)
- TP53 affects the reaction [Resveratrol results in increased expression of NOS1 protein] (PMID 19846903)
- [Plant Extracts co-treated with Resveratrol] results in decreased expression of NOS1AP mRNA (PMID 23557933)
- Capsaicin promotes the reaction [Resveratrol results in increased expression of NOS2 protein] (PMID 19846903)
- Resveratrol inhibits the reaction [Lipopolysaccharides results in increased expression of NOS2 mRNA] (PMID 38437956)
- Resveratrol promotes the reaction [Capsaicin results in increased expression of NOS2 protein] (PMID 19846903)
- [Resveratrol results in decreased expression of NOS2 protein] which results in decreased abundance of Nitric Oxide (PMID 12060119, 22251620)
- TP53 affects the reaction [Capsaicin promotes the reaction [Resveratrol results in increased expression of NOS2 protein]] (PMID 19846903)
- TP53 affects the reaction [Resveratrol promotes the reaction [Capsaicin results in increased expression of NOS2 protein]] (PMID 19846903)
- Resveratrol inhibits the reaction [TNF protein results in increased expression of NOS2A mRNA] (PMID 16973825)
- Resveratrol results in increased expression of and results in increased activity of NOS2A protein (PMID 17052855)
- 2-(4-morpholinyl)-8-phenyl-4H-1-benzopyran-4-one inhibits the reaction [Resveratrol results in increased phosphorylation of and results in increased activity of NOS3 protein] (PMID 22314268)
- 2-(4-morpholinyl)-8-phenyl-4H-1-benzopyran-4-one inhibits the reaction [[Resveratrol results in increased phosphorylation of and results in increased activity of NOS3 protein] which results in increased abundance of Nitric Oxide] (PMID 22314268)
- Capsaicin promotes the reaction [Resveratrol results in increased expression of NOS3 protein] (PMID 19846903)
